Reaction: HddA + GmhB <-> Enzyme-complex (SABIO-RK)

Mycobacterium tuberculosis: enzyme, gmhB (P9WMV3), hddA (O53637). Source: Structural and functional characterization of M. tuberculosis sedoheptulose-7-phosphate isomerase, a critical enzyme involved in lipopolysaccharide biosynthetic pathway (PMID 33257730).
  - GmhB + HddA => Enzyme-complex